# L-glutamate metabolism II

Organism: Pseudomonas aeruginosa PAO1
Source: PAMDB

## Proteins
Acetylglutamate kinase (argB, PA5323)

## Metabolites
Adenosine diphosphate; Coenzyme A; Phosphate; Oxoglutaric acid; Water; NADP; NADPH; Ammonium; Ammonia; Hydrogen Ion; Adenosine triphosphate; L-Glutamine; N-Acetyl-L-alanine; N-Acetylglutamic acid; Acetyl-CoA; L-Glutamic acid